A drug group

Class
* Anti-inflammatory
* DG01955  Corticosteroid
* DG02068  Glucocorticoid

This drug group is Clocortolone.
KEGG drug group DG00416

Members
* D07719  Clocortolone (INN)
* D02287  Clocortolone pivalate (USP)  <US>
* D03541  Clocortolone acetate (USAN)

Comment
* ATC code: D07AB21
